Pathway figure: Sphingolipid metabolism
Paper: Ceramide synthase 2 deletion decreases the infectivity of HIV-1. Eric Barklis, et al. J Biol Chem. 2021;296:100340. PMC7949126, Figure 1

Caption: Sphingolipid metabolism. Shown are the pathways that regulate sphingolipid levels in mammalian cells. As illustrated, the de novo synthetic pathway uses serine palmitoyl-CoA-acyltransferase (SPT) to produce 3-ketosphinganine (3-keto-dihydrosphingosine), which is converted to sphinganine (dihydrosphingosine) through the action of 3-ketosphinganine reductase (KSR). Sphinganine is converted to ceramides via sequential reactions employing one of the ceramide synthases (CerS) and ceramide desaturase (DES). The salvage pathway involves the conversion of sphingosine 1-P to sphingosine by sphingosine-1-phosphate lyase (S1PPase) and the CerS-mediated production of ceramide from sphingosine. An alternate pathway for generation of ceramides is via phosphatase (Phos) action on ceramide 1-P, whereas ceramides and sphingomyelins are interconverted through the activities of sphingomyelinase (SMase) and sphingomyelin synthase (SMS). Ceramides and glucosylceramides also are interconverted, using the enzymes glucosylceramide synthase (GCS) and glucosyl ceramidase (GCase), and glucosylceramides are used as substrates for the synthesis of other hexosylceramides, as well as cerebrosides and gangliosides. Other enzymes involved in sphingolipid metabolism include ceramidase (CDase), ceramide kinase (CK), and sphingosine kinase (SK).
